SAM_alpha regulon
Rhodobacterales bacterium HTCC2654, RegPrecise 3

Biological process: Methionine biosynthesis
Effector: S-adenosylmethionine
Regulator family: RF00521
Regulog: SAM_alpha - Rhodobacterales
Regulator type: RNA regulatory element
Size: 1 genes in 1 operons
Method: comparative genomics reconstruction; positions are relative to the first gene's start codon

Regulated operons:
Operon metY
  Element: GCGATTGCCGTGGCG... at -120 (score 59.5)
  metY (RB2654_19698): O-succinylhomoserine sulfhydrylase (EC 2.5.1.48) / O-acetylhomoserine sulfhydrylase (EC 2.5.1.49)
